NAB1 (NGFI-A binding protein 1)
Homo sapiens, CollecTRI2

Regulator class: transcription cofactor
Content: signed links from curated resources and from text mining of abstracts (ExTRI2); counts in brackets are statements of an increase or a decrease

Activated targets (1):
- DUSP4 (dual specificity phosphatase 4): ExTRI2; PMID 11591707

Repressed targets (5):
- IFNGR1 (interferon gamma receptor 1): ExTRI2 (0 up, 3 down); PMID 23935197
- PTGES (prostaglandin E synthase): ExTRI2 (1 up, 3 down); PMID 21239760
- EGR1 (early growth response 1): ExTRI2 (0 up, 5 down); PMID 28289178, 9418898, 16260776, 8876223, 19747485
- EGR2 (early growth response 2): ExTRI2 (1 up, 2 down); PMID 16136673, 7624335, 10654606
- ALAS1 (5'-aminolevulinate synthase 1): ExTRI2; PMID 21044876

Targets with no sign in the literature, given a negative sign by the database's default rules (1):
- MSLN (mesothelin): ExTRI2, TRRUST; PMID 23025254
